Pathway figure: Farnesyl-PP synthase (SP_1205) essentiality is easily bypassed
Paper: A bacterial pan-genome makes gene essentiality strain-dependent and evolvable. Federico Rosconi, et al. Nat Microbiol. 2022;7(10):1580-1592. PMC9519441, F5

Caption: a, Synthesis pathway of UP. The enzyme encoded by SP_1205 catalyses the condensation between isopentenyl diphosphate (IPP) and geranyl diphosphate (GPP) into farnesyl diphosphate (FPP), which is then converted to UPP by enzyme SP_0261, after which UPP is dephosphorylated by SP_0457 into its active form UP. b, Disaccharide metabolism and bacitracin resistance related genes are involved in bypass mechanisms of SP_1205. Suppressor mutations of SP_1205 essentiality were identified with WGS (boxes with white background) and synthetic lethality interactions (boxes with pink backgrounds) identified with Tn-seq using libraries constructed in a PG06-SP_1205 knockout. The identification of three functionally related suppressive SNPs (SP_1176 A17P, SP_1884 I34T and SP_1885 H182N) suggests that transport of the disaccharide trehalose (or a similar compound) is a central hub for bypassing SP_1205. Gene SP_1205 has a synthetic lethal interaction with two enzymes (SP_1883 and SP_1724) that hydrolyse the disaccharides trehalose and sucrose to produce glucose-6-phosphate (which feeds into glycolysis), the pentose-phosphate pathway and capsule biosynthesis (left panel). One of the genes with synthetic lethality with SP_1205 is the UPP phosphatase BacA (SP_0457). Interestingly, a TIGR4-derived SP_1205 knockout presented two compensatory mutations associated with the cell wall: one mutation is located in murE (SP_1530 A430S), which is involved in peptidoglycan synthesis, and the second mutation is located in a non-characterized membrane protein coding gene (SP_0454 H581N), which forms a complex with BacA (right panel).
